zranb1a (ZFIN:ZDB-GENE-100212-3)
GO-CAM causal activity model. Organism: Danio rerio.

Annotated activities:
- zranb1a acts causally upstream of or within brain development [genetic interaction: PMID 25533962]